Smad6: innate immunity interactions
Curated in InnateDB. Organism: Mus musculus.

Peli1 interacts with Smad6 (physical association). coimmunoprecipitation, peritoneal macrophage, peritoneum, PMID 16951688; coimmunoprecipitation, epithelial cell, rectal cancer cell line, PMID 20171181
Smad7 interacts with Smad6 (physical association). coimmunoprecipitation, epithelial cell, rectal cancer cell line, PMID 20171181